Pathway figure: Pictorial representation of un-inhibited Avian avulavirus 1 (APMV-1)-induced type I interferon (IFN) response in waterfowl cells
Paper: Pathobiology of Avian avulavirus 1: special focus on waterfowl. Zaib Ur. Rehman, et al. Vet Res. 2018;49:94. PMC6148804, Figure 1
Possible Homo sapiens genes, matched automatically to the figure's text: TYK2, IRF9, MAVS, STAT2, IRF3

Caption: Pictorial representation of un-inhibited Avian avulavirus 1 (APMV-1)-induced type I interferon (IFN) response in waterfowl cells. After the fusion of virion and plasma membrane, the viral RNA enters the cytoplasm, where it is recognized by retinoic acid-inducible gene I (RIG-I), melanoma differentiation-associated gene 5 (MDA5), or toll like receptor (TLR) 3 and initiates downstream signaling mediated through mitochondrial antiviral-signaling protein (MAVS). Activated MAVS, stimulate the translocation of interferon regulatory factor 3 (IRF3) to the nucleus, leading to the transcription of type I IFNs (IFN-α and β). These upregulations of IFNs may last for is 8–12 h (early phase). Then, these IFNs stimulate JAK–STAT pathway leading to phosphorylation of STAT1 and STAT2 molecules, which (together with factors that are currently unknown in waterfowl) results in the formation of the IFN-stimulated gene factor 3 (ISGF3) transcription factor complex. This multifunctional transcription factor initiates the transcription of hundreds of IFN-stimulated genes (ISGs), which subsequently establish the antiviral state against the invading viruses. Several well-characterized ISGs are revealed in the figure.
